Curated chemical-gene interactions, Comparative Toxicogenomics Database
Organism: Homo sapiens

The compound metabolite results in increased activity of protein:
- AR (PMID 21308717)

The compound metabolite results in increased expression of protein:
- KLK3 (PMID 21308717)

Interactions in context:
- the compound inhibits the reaction [Dihydrotestosterone results in increased activity of AR protein] (PMID 21308717)
- the compound inhibits the reaction [Metribolone affects the localization of AR protein] (PMID 21308717)

Effects on cell and tissue processes:
- the compound inhibits the reaction [Metribolone results in increased positive regulation of cell population proliferation], in Prostate, Cell Line, Tumor (PMID 21308717)

Compound: CH4933468 (MeSH C551969)
